# TCOF1
Organism: Homo sapiens

Complexes listed under this subunit:
1. HT_SC_Cluster133: PFKM, PFKL, PFKP, TCOF1, TSTD1 [Compleat]
2. HT_DM_Cluster295: SMTNL1, EIF1AY, EIF1AX, TCOF1 [Compleat; PMID 22036573]
3. Ribosome biogenesis complex: FGF12, TCOF1, NOLC1 [ComplexPortal; PMID 36411431, 14755292, 26399832]